ATF2, Atf2p (Saccharomyces cerevisiae S288c)

Lipid-related gene in the LIPID MAPS Proteome Database (LMP007292). Gene ID 853088. UniProt P53296.

Synonyms: -
EC Number: 2.3.1.84;
Catalytic Activity: Acetyl-CoA + an alcohol = CoA + an acetyl ester.
Similarity: To yeast ATF1
Similarity: To yeast ATF1. {ECO:0000305}.
Subcellular Location: Membrane {ECO:0000250}; Peripheral membrane protein {ECO:0000250}.
Subcellular Location: Membrane ; Peripheral membrane protein .
GO function: alcohol O-acetyltransferase activity (IDA)
GO process: acetate ester metabolic process (IGI); response to toxic substance (IMP); steroid metabolic process (IMP); sterol acetylation (IMP)
GO component: integral component of endoplasmic reticulum membrane (IDA)
Domains: Alcohol acetyltransferase